Biosynthetic pathway of B vitamins completed by Arsenophonus sp
The Genome of Arsenophonus sp. and Its Potential Contribution in the Corn Planthopper, Peregrinus maidis. Yu-Hui Wang, et al. Insects. 2024 Feb;15(2). PMC10889269, F3

The biosynthetic pathway of B vitamins completed by Arsenophonus sp. and P. maidis. The KEGG pathway analysis was conducted, and enzyme commission numbers (EC numbers) are shown above. The EC numbers in red font within red boxes represent enzymes that were found in the P. maidis transcriptome; those in blue font within blue boxes represent enzymes that were found in the Pm Arsenophonus genome; and those in blue font within red boxes indicate enzymes that were found in both. B vitamins are shown in solid purple circles

Text mining of the figure suggests these Homo sapiens genes: B3GNT2, ZNF24, NEUROD1, TUBB4B, ELDR
